Ribosomal protein S6 kinase beta-1 (gene RPS6KB1, UniProt Q6TJY3, BMDBP01152)

Organism: Bos taurus
Type: enzyme
EC: 2.7.11.1
General function: Involved in ATP binding
Specific function: Serine/threonine-protein kinase that acts downstream of mTOR signaling in response to growth factors and nutrients to promote cell proliferation, cell growth and cell cycle progression. Regulates protein synthesis through phosphorylation of EIF4B, RPS6 and EEF2K, and contributes to cell survival by repressing the pro-apoptotic function of BAD. Under conditions of nutrient depletion, the inactive form associates with the EIF3 translation initiation complex. Upon mitogenic stimulation, phosphorylation by the mammalian target of rapamycin complex 1 (mTORC1) leads to dissociation from the EIF3 complex and activation. The active form then phosphorylates and activates several substrates in the pre-initiation complex, including the EIF2B complex and the cap-binding complex component EIF4B. Also controls translation initiation by phosphorylating a negative regulator of EIF4A, PDCD4, targeting it for ubiquitination and subsequent proteolysis. Promotes initiation of the pioneer round of protein synthesis by phosphorylating POLDIP3/SKAR. In response to IGF1, activates translation elongation by phosphorylating EEF2 kinase (EEF2K), which leads to its inhibition and thus activation of EEF2. Also plays a role in feedback regulation of mTORC2 by mTORC1 by phosphorylating RICTOR, resulting in the inhibition of mTORC2 and AKT1 signaling. Mediates cell survival by phosphorylating the pro-apoptotic protein BAD and suppressing its pro-apoptotic function. Phosphorylates mitochondrial URI1 leading to dissociation of a URI1-PPP1CC complex. The free mitochondrial PPP1CC can then dephosphorylate RPS6KB1 at Thr-412, which is proposed to be a negative feedback mechanism for the RPS6KB1 anti-apoptotic function. Mediates TNF-alpha-induced insulin resistance by phosphorylating IRS1 at multiple serine residues, resulting in accelerated degradation of IRS1. In cells lacking functional TSC1-2 complex, constitutively phosphorylates and inhibits GSK3B. May be involved in cytoskeletal rearrangement through binding to neurabin. Phosphorylates and activates the pyrimidine biosynthesis enzyme CAD, downstream of MTOR. Following activation by mTORC1, phosphorylates EPRS and thereby plays a key role in fatty acid uptake by adipocytes and also most probably in interferon-gamma-induced translation inhibition.

Reactions
Bcl2-associated agonist of cell death => Bcl2-associated agonist of cell death + Hydrogen phosphate

Associated metabolites
ADP

Pathways
Growth Hormone Signaling Pathway (SMP0120923); Intracellular Signalling Through Adenosine Receptor A2a and Adenosine (SMP0108174); Intracellular Signalling Through Adenosine Receptor A2b and Adenosine (SMP0108178); Leucine Stimulation on Insulin Signaling (SMP0108000); Rac 1 cell motility signaling pathway (SMP0100484); Rac 1 Cell Motility Signaling Pathway (SMP0120885)